Pent-2-enoyl-CoA (cpd01613) in ModelSEED biochemistry

formula C26H38N7O17P3S, charge -4, mass 846.0; SMILES CC/C=C/C(=O)SCCNC(=O)CCNC(=O)[C@H](O)C(C)(C)COP(=O)([O-])OP(=O)([O-])OC[C@H]1O[C@@H](n2cnc3c(N)ncnc32)[C@H](O)[C@@H]1OP(=O)([O-])[O-]; InChIKey GJSFKOVNQYGUGN-JQVZGLFNSA-J

Synonyms: (2E)-pent-2-enoyl-CoA; (2E)-pent-2-enoyl-CoA(4-); (2E)-pent-2-enoyl-coenzyme A(4-); (2E)-pentenoyl-CoA; (2E)-pentenoyl-coenzyme A(4-); 2-pentenoyl-CoA

KEGG C02451; MetaCyc CPD-20685; ChEBI 86160; BiGG pt2coa

Formed in:
- 3-pentenoyl-CoA <=> Pent-2-enoyl-CoA (rxn40723)
- H+ + Pentanoyl-CoA + oxidized [electron-transfer flavoprotein] <=> Pent-2-enoyl-CoA + Reduced electron-transferring flavoprotein (rxn51735)
- O2 + Pentanoyl-CoA => H2O2 + Pent-2-enoyl-CoA (rxn56045)
- Pentanoyl-CoA + ETF-Oxidized <=> Pent-2-enoyl-CoA + ETF-Reduced (rxn59137)
Consumed in:
- H2O + Pent-2-enoyl-CoA <=> (R)-3-hydroxyvaleryl-CoA (rxn46675)
- H2O + Pent-2-enoyl-CoA <=> (3S)-3-hydroxypentanoyl-CoA (rxn60135)